Transport Outer Membrane Porin in Escherichia coli UMN026
Subsystem of iECUMN_1333, a genome-scale metabolic model of Escherichia coli UMN026. It holds 19 reactions and 5 genes.

- 3-Phospho-D-glycerate [extracellular space] <-> 3-Phospho-D-glycerate [periplasm]. 3 Phospho D glycerate transport via diffusion extracellular to periplasm, encoded by phoE or ompN or ompC.
- D-Glycerate 2-phosphate [extracellular space] <-> D-Glycerate 2-phosphate [periplasm]. D Glycerate 2 phosphate transport via diffusion extracellular to periplasm, encoded by phoE or ompN or ompC.
- Formamide [extracellular space] <-> Formamide [periplasm]. Formamide transport via diffusion extracellular to periplasm, encoded by phoE or ompN or ompC.
- Oxaloacetate [extracellular space] <-> Oxaloacetate [periplasm]. Oxaloacetate transport via diffusion extracellular to periplasm (EC 5.3.2.2), encoded by ompN or phoE or ompC.
- Tetrathionate [extracellular space] <-> Tetrathionate [periplasm]. Tetrathionate transport via diffusion extracellular to periplasm, encoded by phoE or ompN or ompC.
- Salmochelin-SX [extracellular space] <-> Salmochelin-SX [periplasm]. Salmochelin SX via diffusion extracellular to periplasm, encoded by phoE or ompN or ompC.
- Isocitrate [extracellular space] <-> Isocitrate [periplasm]. Citrate transport via diffusion extracellular to periplasm, encoded by phoE or ompN or ompC.
- L Cystine [extracellular space] <-> L Cystine [periplasm]. L cystine transport via diffusion extracellular to periplasm, encoded by phoE or ompN or ompC.
- Cis-Aconitate [extracellular space] <-> Cis-Aconitate [periplasm]. Cisaconitat transport via diffusion extracellular to periplasm, encoded by phoE or ompN or ompC.
- Cellobiose [extracellular space] <-> Cellobiose [periplasm]. Cellobiose transport transport via diffusion extracellular to periplasm, encoded by phoE or ompF or ompN or ompC.
- Raffinose [extracellular space] <-> Raffinose [periplasm]. Raffinose transport transport via diffusion extracellular to periplasm, encoded by phoE or ompF or ompN or ompC.
- 3 Hydroxyphenylacetic acid [extracellular space] <-> 3 Hydroxyphenylacetic acid [periplasm]. 3 hydroxyphenylacetic acid transport via diffusion extracellular to periplasm, encoded by phoE or ompF or ompN or ompC.
- D Galactosamine [extracellular space] <-> D Galactosamine [periplasm]. D Galactosamine transport transport via diffusion extracellular to periplasm, encoded by phoE or ompF or ompN or ompC.
- Salicin [extracellular space] <-> Salicin [periplasm]. Salicin transport transport via diffusion extracellular to periplasm, encoded by phoE or ompF or ompN or ompC.
- Sucrose [periplasm] -> Sucrose [cytosol]. Sucrose transport via permease, encoded by cscB.
- Aminoimidazole-riboside [extracellular space] <-> Aminoimidazole-riboside [periplasm]. Aminoimidazole riboside transport via diffusion extracellular to periplasm, encoded by phoE or ompN or ompC.
- Deoxyribose [extracellular space] <-> Deoxyribose [periplasm]. Deoxyribose transport via diffusion extracellular to periplasm, encoded by phoE or ompN or ompC.
- D-Tagatose [extracellular space] <-> D-Tagatose [periplasm]. D Tagatose transport via diffusion extracellular to periplasm, encoded by phoE or ompN or ompC.
- 2-Aminoethylphosphonate [extracellular space] <-> 2-Aminoethylphosphonate [periplasm]. AEP transport via diffusion extracellular to periplasm, encoded by phoE or ompN or ompC.